MNXR131531: alpha-galactosidase

Reaction: beta-D-galactose + N-acetyllactosamine = alpha-D-galactosyl-1,3-beta-D-galactosyl-1,4-N-acetyl-D-glucosamine + H2O
Mass and charge balanced.
EC numbers: 3.2.1.22 (alpha-galactosidase)

The same reaction in each source database:
- SABIO-RK 12836: H2O + alpha-D-Galactosyl-1,3-beta-D-galactosyl-1,4-N-acetyl-D-glucosamine = beta-D-Galactose + N-Acetyllactosamine
